Compound: L-Glycol
KEGG compound C01506

Properties
Formula: C2H5O2R

Reactions
L-Glycol + NAD+ <=> 2-Hydroxycarbonyl compound + NADH + H+ (R03584, EC 1.1.1.185)
L-Glycol + NADP+ <=> 2-Hydroxycarbonyl compound + NADPH + H+ (R03585, EC 1.1.1.185)

Comment
Generic compound in reaction hierarchy

Cross-references
PubChem: 4674
ChEBI: 27636
